BRD4: innate immunity interactions
Curated in InnateDB. Organism: Homo sapiens.

- BRD4 physically associates with IL6 promoter (physical association; IL6 DNA). chromatin immunoprecipitation assay, epithelial cell, bronchial epithelial cell line, PMID 24761865
- BRD4 physically associates with IL8 promoter (physical association; IL8 DNA). chromatin immunoprecipitation assay, epithelial cell, bronchial epithelial cell line, PMID 24761865
- BRD4 physically associates with RELA (physical association). anti bait coimmunoprecipitation, epithelial cell, bronchial epithelial cell line, PMID 24761865